UDP-alpha-D-glucose:bis(beta-D-glucosyl)-crocetin beta-1,6-glucosyltransferase
KEGG reaction R10989

Equation:
UDP-glucose + Bis(beta-D-glucosyl) crocetin <=> UDP + trans-Crocetin (beta-D-glucosyl) (beta-D-gentibiosyl) ester

Compounds:
  UDP (C00015, C9H14N2O12P2)
  UDP-glucose (C00029, C15H24N2O17P2)
  trans-Crocetin (beta-D-glucosyl) (beta-D-gentibiosyl) ester (C17513, C38H54O19)
  Bis(beta-D-glucosyl) crocetin (C19868, C32H44O14)

Substrate-product pairs:
  UDP / UDP-glucose (RC00005)
  trans-Crocetin (beta-D-glucosyl) (beta-D-gentibiosyl) ester / Bis(beta-D-glucosyl) crocetin (RC00059)

Pathways:
  Biosynthesis of various plant secondary metabolites (map00999)
  Metabolic pathways (map01100)
  Biosynthesis of secondary metabolites (map01110)

Modules:
  Crocin biosynthesis, crocetin => crocin (M00900)

Enzymes:
  beta-D-glucosyl crocetin beta-1,6-glucosyltransferase (EC 2.4.1.330)

Orthologs:
  beta-D-glucosyl crocetin beta-1,6-glucosyltransferase (UGT94E5, K21354)

Cross-references:
  RHEA: 30902
